One subsystem of iECO103_1326, a genome-scale metabolic model of Escherichia coli O103:H2 str. 12009: 13 reactions and 16 genes.

reaction | equation | compartment | EC | gene rule | PMID
4-(2-Aminoethyl)-1,2-benzenediol:oxygen oxidoreductase(deaminating)(flavin-containing) | Dopamine + H2O + O2 -> 3,4-Dihydroxyphenylacetaldehyde + Hydrogen peroxide + Ammonium | periplasm | 1.4.3.4, 1.4.9.2, 1.4.3.21, 1.4.99.4 | tynA | -
Allantoinase | Allantoin + H2O -> Allantoate + H+ | cytosol | 3.5.2.5 | allB | -
Cyanate aminohydrolase | Cyanate + 3 H+ + Bicarbonate -> 2 CO2 + Ammonium | cytosol | 4.2.1.104 | cynS | -
NADH:flavorubredoxin oxidoreductase | H+ + NADH + 2 Nitric oxide -> H2O + Nitrous oxide + NAD+ | cytosol | 1.7.1.14 | norV and norW | -
Nitrate reductase (Ubiquinol-8) | Nitrate [periplasm] + Ubiquinol-8 [cytosol] -> H2O [periplasm] + Nitrite [periplasm] + Ubiquinone-8 [cytosol] | several | - | (napB and napA) and napC and napG and napH | -
Nitrite Reductase (Ubiquinole-8, periplasm) | 2 H+ [periplasm] + Nitrite [periplasm] + 3 Ubiquinol-8 [cytosol] -> 2 H2O [periplasm] + Ammonium [periplasm] + 3 Ubiquinone-8 [cytosol] | several | - | nrfA and nrfB and nrfC and nrfD | -
Nitrite Reductase (Menaquinole-8, periplasm) | 2 H+ [periplasm] + 3 Menaquinol 8 [cytosol] + Nitrite [periplasm] -> 2 H2O [periplasm] + 3 Menaquinone 8 [cytosol] + Ammonium [periplasm] | several | - | nrfA and nrfB and nrfC and nrfD | -
Nitrate reductase (Menaquinol-8) (periplasm) | Menaquinol 8 [cytosol] + Nitrate [periplasm] -> H2O [periplasm] + Menaquinone 8 [cytosol] + Nitrite [periplasm] | several | 1.7.99.4 | (napB and napA) and napC | -
Nitric oxide dioxygenase | NADH + 2 Nitric oxide + 2 O2 -> H+ + NAD+ + 2 Nitrate | cytosol | 1.14.12.17 | hmp | -
Nitric oxide dioxygenase | NADPH + 2 Nitric oxide + 2 O2 -> H+ + NADP+ + 2 Nitrate | cytosol | 1.14.12.17 | hmp | -
Phenethylamine oxidase | H2O + O2 + Phenethylamine -> Hydrogen peroxide + Ammonium + Phenylacetaldehyde | periplasm | 1.4.3.4, 1.4.3.22, 1.4.3.21, 1.4.3.6 | tynA | -
Tyramine:oxygen oxidoreductase(deaminating)(flavin-containing) (periplasm) | H2O + O2 + Tyramine -> 4-Hydroxyphenylacetaldehyde + Hydrogen peroxide + Ammonium | periplasm | 1.4.3.4, 1.4.3.22, 1.4.9.2, 1.4.3.21, 1.4.99.4 | tynA | -
Ureidoglycolate hydrolase | H2O + 2 H+ + (-)-Ureidoglycolate -> CO2 + Glyoxylate + 2 Ammonium | cytosol | 3.5.3.19, 3.5.1.116 | allA | -

Genes: tynA, allB, cynS, norV, norW, napB, napA, napC, napG, napH, hmp, nrfA, nrfB, nrfC, nrfD, allA

Subsystem: Nitrogen Metabolism